Relations of Homo sapiens AQP3 in Comparative Toxicogenomics Database, through Pathway Commons
Gene-to-gene relations here were derived automatically, often by joining two papers through a shared chemical. They need not mean that one gene acts on the other.

AQP3 has its expression controlled by AHR [PMID 26454884]; CYP1A1 [PMID 26454884]; EGF; IFNG [PMID 31054246]; NR1I2 [PMID 21127053]; PPARA [PMID 16197558, 19710929]; PPARG [PMID 16197558, 25766885]; TGFB1 [PMID 30165855]; TNF [PMID 31054246]; VIP.
AQP3 is affected by (+)-catechin [PMID 24763279, 33294640]; (-)-epigallocatechin 3-gallate [PMID 20706672]; 1,10-phenanthroline [PMID 19641517]; 1,4-phenylenediamine [PMID 15140218]; 1-fluoro-2,4-dinitrobenzene [PMID 21362464]; 17beta-estradiol [PMID 14699072, 17404688, 20381596, 24052564, 25321415, 26945725 and 2 more]; 2,3,7,8-tetrachlorodibenzodioxine [PMID 11489354, 20106945, 21632981, 26238291, 26454884]; 2,4,6-trinitrobenzenesulfonic acid [PMID 15140218]; 2-(2-amino-3-methoxyphenyl)chromen-4-one [PMID 18214481]; 2-methyl-1,4-phenylenediamine [PMID 15140218]; 2-palmitoylglycerol [PMID 37199045]; 3',5'-cyclic AMP [PMID 12542607]; 3,3',4,4'-tetrachlorobiphenyl [PMID 20638727]; 4,4'-sulfonyldiphenol [PMID 27685785]; 5-Nitro-2-(3-phenylpropylamino)benzoic acid [PMID 12542607]; Arsenic [PMID 32525701]; Arsenic Trioxide [PMID 22214486]; CGP 52608 [PMID 28238834]; Clofop [PMID 16197558]; Copper [PMID 20971185]; Enterolactone [PMID 19167446]; Glucose [PMID 12234316]; L-ascorbic acid [PMID 17639512]; LY294002 [PMID 16848764, 18214481]; Lactic Acid [PMID 30851411].
AQP3 is affected by N-[2-(4-bromocinnamylamino)ethyl]isoquinoline-5-sulfonamide [PMID 12542607]; N-nitrosodimethylamine [PMID 17547211]; Osajin [PMID 20706672]; Pomiferin [PMID 20706672]; Resveratrol [PMID 20706672, 26454884]; Rosavin [PMID 20706672]; Selenium [PMID 19244175]; U0126 [PMID 16848764, 18214481]; Vitamin E [PMID 19244175]; aflatoxin B1 [PMID 20106945, 21632981, 21641981]; aldehyde [PMID 25014914]; all-trans-retinoic acid [PMID 23724009]; amphotericin B [PMID 28534445]; ampicillin [PMID 21632981]; arachidonic acid [PMID 16704987]; arsenite(3-) [PMID 19442679]; azathioprine [PMID 22623647]; benzo[a]pyrene [PMID 20106945, 21632981, 21871943, 22316170, 26238291, 26454884 and 1 more]; bisphenol A [PMID 30903817]; bortezomib [PMID 20977926]; butanal [PMID 26079696]; cannabidiol [PMID 31054246]; carbamazepine [PMID 25979313]; chlorogenic acid [PMID 20706672]; ciglitazone [PMID 16197558].
AQP3 is affected by cobalt dichloride [PMID 19376846]; copper(II) sulfate [PMID 19549813]; coumestrol [PMID 19167446]; curcumin [PMID 18214481]; cyclosporin A [PMID 20106945, 21632981, 25562108]; cylindrospermopsin [PMID 24921660]; dexamethasone [PMID 9374739]; dicrotophos [PMID 28302478]; doxorubicin [PMID 30031762]; fenamic acid [PMID 12542607]; fluoxetine [PMID 25766885]; genistein [PMID 20381596, 20706672]; hydroquinone [PMID 31256213]; leflunomide [PMID 28988120]; lipopolysaccharide [PMID 21362464]; lucanthone [PMID 21148553]; malvidin 3-O-beta-D-glucoside [PMID 33294640]; medroxyprogesterone acetate [PMID 18497975]; mercaptoethanol [PMID 9124401]; mercury dichloride [PMID 9124401, 9374739, 19513079, 22687538, 25766885]; methotrexate [PMID 17696278]; methylmercury chloride [PMID 23179753, 25854323, 28001369]; nickel atom [PMID 24768652, 25583101]; nickel sulfate [PMID 16780908, 20713136]; palmitoyl ethanolamide [PMID 31054246].
AQP3 is affected by paracetamol [PMID 21420995, 22230336]; pentanal [PMID 26079696]; petunidin 3-O-beta-D-glucoside [PMID 33294640]; pirinixic acid [PMID 19710929]; proanthocyanidin [PMID 33294640]; procyanidin B1 [PMID 33294640]; procyanidin B3 [PMID 33294640]; progesterone [PMID 17404688]; propanal [PMID 26079696]; puerarin [PMID 20706672]; quercetin [PMID 17639512, 21632981, 26454884]; quinolin-8-ol [PMID 21632981]; resorcinol [PMID 22623647]; rifampicin [PMID 21127053]; serotonin [PMID 25766885]; silicon dioxide [PMID 25895662]; sodium arsenite [PMID 29301061, 32736004, 34032870]; sulforaphane [PMID 31838189]; triacsin C [PMID 16704987]; tris(2-butoxyethyl) phosphate [PMID 29024780]; urethane [PMID 28818685]; valproic acid [PMID 28001369, 29154799].
AQP3 is in a complex with RORA.